Pathway: L-tryptophan biosynthesis
Organism: Brucella melitensis biotype 2 (strain ATCC 23457)

Class: Amino-acid biosynthesis

Sub-pathway: L-tryptophan from chorismate
Step 2 of 5: Anthranilate phosphoribosyltransferase, gene trpD (BMEA_A1184), UniProt C0RJB0, EC 2.4.2.18
  N-(5-phospho-beta-D-ribosyl)anthranilate + diphosphate = 5-phospho-alpha-D-ribose 1-diphosphate + anthranilate [RHEA:11768]
  Cofactors: Mg(2+)
  Evidence for the pathway: by sequence model
Step 3 of 5: N-(5'-phosphoribosyl)anthranilate isomerase, gene trpF (BMEA_A2171), UniProt C0RFZ5, EC 5.3.1.24
  N-(5-phospho-beta-D-ribosyl)anthranilate = 1-(2-carboxyphenylamino)-1-deoxy-D-ribulose 5-phosphate [RHEA:21540]
  Evidence for the pathway: by sequence model
Step 4 of 5: Indole-3-glycerol phosphate synthase, gene trpC (BMEA_A1185), UniProt C0RJB1, EC 4.1.1.48
  1-(2-carboxyphenylamino)-1-deoxy-D-ribulose 5-phosphate + H(+) = (1S,2R)-1-C-(indol-3-yl)glycerol 3-phosphate + CO2 + H2O [RHEA:23476]
  Evidence for the pathway: by sequence model
Step 5 of 5: Tryptophan synthase alpha chain, gene trpA (BMEA_A2168), UniProt C0RFZ2, EC 4.2.1.20
  (1S,2R)-1-C-(indol-3-yl)glycerol 3-phosphate + L-serine = D-glyceraldehyde 3-phosphate + L-tryptophan + H2O [RHEA:10532]
  Evidence for the pathway: by sequence model
Step 5 of 5: Tryptophan synthase beta chain, gene trpB (BMEA_A2170), UniProt C0RFZ4, EC 4.2.1.20
  (1S,2R)-1-C-(indol-3-yl)glycerol 3-phosphate + L-serine = D-glyceraldehyde 3-phosphate + L-tryptophan + H2O [RHEA:10532]
  Cofactors: pyridoxal 5'-phosphate
  Evidence for the pathway: by sequence model
